A drug

## Properties
- Formula: C11H17N3O3
- Exact mass: 239.1270
- Mol weight: 239.27

## Efficacy
- Analgesic, Anti-inflammatory

## Class
- Anti-inflammatory
- DG01504  Nonsteroidal anti-inflammatory drug (NSAID)

This drug is Emorfazone (JP18/INN).
KEGG drug D01353
Also called: Pentoil (TN)

## Classification
- Drug groups > Anti-inflammatory > DG01504  Nonsteroidal anti-inflammatory drug (NSAID)
- Drugs listed in the Japanese Pharmacopoeia > Chemicals

## Cross-references
- CAS: 38957-41-4
- PubChem: 7848416
- LigandBox: D01353
- NIKKAJI: J3.186K
